AK4
Organism: Homo sapiens

Complexes listed under this subunit:
AK4 x2 [PDB; PDB:2bbw, PDB:2ar7, PDB:3ndp]